Organism: Homo sapiens
Source: TFcensus, tissue

Members (51):
1. ARID5B, BNC2, CUX1, EMX2, ESR1, FOXN3, FOXO1, GATA6, HOXA10, HOXA11, HOXA9, HOXC6, HOXD9, IFI16, JUN, KLF11, KLF9, MAF, MEIS1, MEIS2, MITF, MSX1, NFIB, NR1D2, NR2F2, OSR2, PAWR, PLAGL1, RBPJ, SMAD4, SNAI2, SOX17, SOX4, TCF12, TCF4, TCF7L2, TSC22D2, TWIST1, VEZF1, WT1, ZBTB1, ZBTB20, ZBTB38, ZEB1, ZEB2, ZFPM2, ZNF12, ZNF280D, ZNF423, ZNF532
2. ZNF83

Category: uterus